Organism: Homo sapiens

Regulation collected from pathway and interaction resources:
- AR (Androgen receptor) regulates transcription of [this gene product] [HTRIdb; PMID 20610535]
- E2F4 (Transcription factor E2F4) regulates transcription of [this gene product] [HTRIdb; PMID 17531812]
- FOXP3 (Forkhead box protein P3) regulates transcription of [this gene product] [HTRIdb; PMID 20554955]
- Binding partners, no direction known: CDK5RAP3 [HINT, IntAct, SPIKE; PMID 17353931, 37595036, 38383785, 38383789, 17145710]; UBA5 [BioGRID, HINT, IntAct; PMID 21304510, 20562859, 24966333, 26496610, 26872069, 26929408, 27653677, 30412706, 33961781, 35271311]

Intercellular roles and location: intracellular

Target: UFM1
Identifier: P61960
Protein name: Ubiquitin-fold modifier 1